Organism: Leptospira borgpetersenii

Sub-pathway: L-histidine from 5-phospho-alpha-D-ribose 1-diphosphate
Step 5 of 9: Putative imidazole glycerol phosphate synthase subunit HisF, gene hisF, UniProt Q9ZGM0, EC 4.3.2.10
  5-[(5-phospho-1-deoxy-D-ribulos-1-ylimino)methylamino]-1-(5-phospho-beta-D-ribosyl)imidazole-4-carboxamide + L-glutamine = D-erythro-1-(imidazol-4-yl)glycerol 3-phosphate + 5-amino-1-(5-phospho-beta-D-ribosyl)imidazole-4-carboxamide + L-glutamate + H(+) [RHEA:24793]
  Location: Cytoplasm
Step 5 of 9: Imidazole glycerol phosphate synthase subunit HisH, gene hisH, UniProt Q9ZGM1, EC 4.3.2.10, 3.5.1.2
  5-[(5-phospho-1-deoxy-D-ribulos-1-ylimino)methylamino]-1-(5-phospho-beta-D-ribosyl)imidazole-4-carboxamide + L-glutamine = D-erythro-1-(imidazol-4-yl)glycerol 3-phosphate + 5-amino-1-(5-phospho-beta-D-ribosyl)imidazole-4-carboxamide + L-glutamate + H(+) [RHEA:24793]
  L-glutamine + H2O = L-glutamate + NH4(+) [RHEA:15889]
  Location: Cytoplasm

Pathway: L-histidine biosynthesis (amino-acid biosynthesis) in Leptospira borgpetersenii.
